Operon: mqo
Species: Escherichia coli K-12 MG1655
Database: RegulonDB 14.5
Location: 2305108-2306754, reverse strand
Promoter sequences: the transcription start is the capital letter

Genes in order:
1. mqo (b2210): malate:quinone oxidoreductase

Transcription units:
- mqo; repressed by ArcA-phosphorylated. Weak evidence.
